Reaction: (5')ppPur-mRNA + Enzyme-GMP complex <-> G(5')pppPur-mRNA + GTase (SABIO-RK)

Saccharomyces cerevisiae: mRNA guanylyltransferase (EC 2.7.7.50), CEG1 (Q01159). Source: Virtual high- throughput screening identifies mycophenolic acid as a novel RNA capping inhibitor (PMID 21935470).
  - (5')ppPur-mRNA + Enzyme-GMP complex => GTase + G(5')pppPur-mRNA; inhibited by Mycophenolic acid